Pathway figure: Comparison of the lipoate assembly pathways of E
Paper: Assembly of Lipoic Acid on Its Cognate Enzymes: an Extraordinary and Essential Biosynthetic Pathway. John E. Cronan. Microbiol Mol Biol Rev. 2016 Jun;80(2):429-450. PMC4867368, F12
Candidate Homo sapiens genes, from OCR of the figure and alias matching: LIPB, LIPA, LIPM

Caption: Comparison of the lipoate assembly pathways of E. coli and B. subtilis.
